A glycan

## Properties
* Mass: 636.6
* Composition: (Gal)1 (Glc)2 (Xyl)1

This glycan is (Gal)1 (Glc)2 (Xyl)1.
KEGG glycan G07160

## Cross-references
* CCSD
* GlyTouCan: G32497VR
* JCGGDB: JCGG-STR013000
